Influence of the RTG pathway on nitrogen metabolism
Regulation of Sensing, Transportation, and Catabolism of Nitrogen Sources in Saccharomyces cerevisiae. Weiping Zhang, et al. Microbiol Mol Biol Rev. 2018 Mar;82(1):e00040-17. PMC5813884, FIG 6

Influence of the RTG pathway on nitrogen metabolism. When preferred nitrogen sources, such as glutamate or glutamine, are present in the environment, the inhibitory signal of the RTG pathway is generated from the interaction between glutamine or glutamate and Ssy1. The inhibitory signal is transduced to Rtg2 via Ptr3 in an unknown manner, thereby preventing Rtg2 from binding to Mks1, which allows Mks1 to interact with Rtg1/3 and retain them in the cytoplasm. The cytosolic sequestration of Rtg1/3 represses the transcription of RTG genes, including genes such as CIT1/2, ACO1, and IDH1,2, which are involved in converting oxaloacetate to α-ketoglutarate in the TCA cycle. This repression decreases the concentration of intracellular α-ketoglutarate, the precursor of glutamate and glutamine, and it finally decreases the levels of intracellular amino acids. The presence of glutamate or glutamine activates the TOR pathway, which interplays with Lst8 to regulate both the RTG and NCR pathways. Lst8 represses the RTG pathway at two levels. The first is by influencing the targeting or assembly of the SPS sensor system or its signal transduction function. The second is by inhibiting Rtg1/3 from translocating to the nucleus to activate the transcription of RTG genes. For the NCR pathway, Lst8 prevents Gln3 from translocating into the nucleus to activate the transcription of NCR genes. Mks1 is a multiply phosphorylated protein. Glutamate promotes the hyperphosphorylation of Mks1, which correlates with strong repression of the RTG pathway. When ammonia or glutamine is provided, Mks1 shifts to an intermediate state of phosphorylation. In the presence of the former, rapamycin treatment, which causes only partial dephosphorylation of Mks1, cannot dephosphorylate Mks1 to the point that the dephosphorylation level crosses the threshold required for the derepression of the RTG pathway. Additionally, Mks1 still binds with Bmh1/2 to repress Rtg1/3. In the presence of glutamine, rapamycin treatment dephosphorylates Mks1, which is sufficient to release it from the Mks1-Bmh1/2 complex to derepress the RTG pathway and to interact with Grr1, which enables it to enter the degradation pathway.

Possible Homo sapiens genes, matched automatically to the figure's text: MKS1, ACO1, IDH1, IDH2
